Organism: Homo sapiens
Source: CORUM
Cell line: LNCaP cells; DU145 cells
Purification: two hybrid; coimmunoprecipitation
Reference: PMID 10085091

Subunits (2):
- AR (androgen receptor): Androgen receptor
- RNF14 (ring finger protein 14): E3 ubiquitin-protein ligase RNF14

Complex: AR-RNF14 complex
DHT and testosterone, at concentrations of greater than 1 nM, promote the specific interaction between RNF14 (ARA54) and the androgen receptor (AR). RNF14 can induce the transcriptional activity of AR up to 6-fold.
Synonyms: AR-ARA54 complex
Functions: nucleus; response to testosterone; positive regulation of DNA-templated transcription; cellular response to steroid hormone stimulus
